farnesene biosynthesis

Organisms with evidence: Cucumis sativus, Malus domestica, Arabidopsis thaliana, Picea abies, Artemisia annua, Zea mays, Mentha x piperita, Citrus junos, Abies grandis
Source: MetaCyc

Identifier: PWY-5725
Pathway class: Sesquiterpenoid Biosynthesis
Linked pathways: (2E,6E)-farnesyl diphosphate -> trans, trans-farnesyl diphosphate biosynthesis
Expected taxonomic range: Gunneridae

Reaction steps:
1. (2E,6E)-farnesyl diphosphate => (E,E)-α-farnesene + diphosphate (EC 4.2.3.46; RXN-8574)
   enzyme: (E,E)α-farnesene synthase [Cucumis sativus], encoded by afs (Q66PX9)
   enzyme: (E,E)-α-farnesene synthase [Malus x domestica], encoded by AFS1 (Q84LB2)
   enzyme: (E,E)-α-farnesene synthase, gene not recorded
   enzyme: (E,E)-α-farnesene synthase [Arabidopsis thaliana], encoded by TPS03 (At4g16740)
   enzyme: (E,E)-α-farnesene synthase, gene not recorded; activated by K+
   enzyme: (E,E)-α-farnesene synthase [Picea abies], encoded by TPS-Far (Q675K8)
   enzyme: (E,E)alpha-farnesene synthase [Malus x domestica], encoded by eafar
   enzyme: (E,E)alpha-farnesene synthase, encoded by TPS02
2. (2E,6E)-farnesyl diphosphate => (E)-β-farnesene + diphosphate (EC 4.2.3.47; RXN-8422)
   enzyme: β-farnesene synthase [Artemisia annua], encoded by β-FS (Q9FXY7); cofactors: Mg2+, Mn2+, Co2+
   enzyme: (E)-β-farnesene synthase, gene not recorded (protein α-farnesene synthase)
   enzyme: (E)-β-farnesene synthase [Picea abies], encoded by TPS-Lon (Q675L0)
   enzyme: (E)-β-farnesene synthase [Arabidopsis thaliana], encoded by AT5G44630 (At5g44630); located in cytosol
   enzyme: (E)-β-farnesene synthase [Zea mays], encoded by TPS10 (Q2NM15)
   enzyme: (E-β-farnesene synthase [Zea mays], encoded by TPS1 (GRMZM2G049538)
   enzyme: (E)-β-farnesene synthase [Mentha x piperita], encoded by Tspa11 (O48935); cofactors: Mg2+
   enzyme: (E)-β-farnesene synthase [Citrus junos], encoded by CJFS (Q94JS8)
   enzyme: (E)-β-farnesene synthase [Abies grandis], encoded by f-γhum (O64405)
   enzyme: (E)-beta-farnesene synthase [Malus x domestica], encoded by eafar
3. (2E,6E)-farnesyl diphosphate => (Z,E)-α-farnesene + diphosphate (EC 4.2.3.-; RXN-8931)
   enzyme: (Z,E)-α- farnesene synthase, gene not recorded (protein α-farnesene synthase)
   enzyme: (Z,E)-alpha- farnesene synthase [Malus x domestica], encoded by eafar
   follows step 1

Genes (14): afs, AFS1, TPS03, TPS-Far, eafar, TPS02, β-FS, TPS-Lon, AT5G44630, TPS10, TPS1, Tspa11, CJFS, f-γhum
